Proposed molecular mechanisms of microbiota-derived metabolites in neurodegeneration
Gut Dysbiosis and Microbiota-Derived Metabolites in Neurodegenerative Diseases: Molecular and Biochemical Mechanisms Along the Gut–Brain Axis. Patrycja Victoria Czaj, et al. Molecules. 2026 Feb;31(3). PMC12899277, F2

Proposed molecular mechanisms of microbiota-derived metabolites in neurodegeneration. Left panel (Neuroprotective): Commensal gut bacteria produce short-chain fatty acids (SCFAs, e.g., butyrate), which can inhibit histone deacetylases (HDAC) and modulate inflammatory responses. Indole derivatives derived from tryptophan metabolism and specific bile acid signaling via the TGR5 receptor are associated with maintenance of barrier integrity and neuroprotective pathways. Right panel (Neurotoxic): Dysbiosis is associated with increased release of lipopolysaccharides (LPS), which activate Toll-like receptor 4 (TLR4)/NF-κB signaling and promote the production of pro-inflammatory cytokines. A metabolic shift toward the kynurenine pathway favors the generation of neurotoxic metabolites such as quinolinic acid (QUIN). In addition, bacterial amyloids (e.g., Curli) may facilitate pathological protein aggregation through cross-seeding mechanisms. Images adapted from Servier Medical Art, licensed under CC BY 4.0

Text mining of the figure suggests these Homo sapiens genes: GPBAR1, BAS, NFKB1, HDAC9, HDAC1, HDAC2, HDAC3, HDAC8, HDAC4, HDAC5, HDAC7, HDAC6, HDAC10, SIRT1, SIRT2, SIRT3, SIRT4, SIRT5, SIRT6, SIRT7, HDAC11, IL18, TNF, IRF6
